Organism: Escherichia coli K-12 MG1655
Source: RegulonDB 14.5
Regulator type: regulator
Targets: 3 genes (3 activated, 0 repressed, 0 both)

Regulated transcription units and genes:
- uvrY: uvrY, DNA-binding transcriptional activator UvrY
    activator; weak evidence (inferred from mutant phenotype). PMID 24708042
- sdiA: sdiA, DNA-binding transcriptional dual regulator SdiA
    activator; weak evidence (inferred from mutant phenotype). PMID 24708042
- mntR: mntR, DNA-binding transcriptional dual regulator MntR
    activator; weak evidence (inferred from mutant phenotype). PMID 24708042

Regulon: ATP-dependent RNA helicase DeaD regulon
